MNXR155849: Dimethylsulfoniopropinoate synthase

Reaction: 4-dimethylsulfonio-2-hydroxybutanoate + 2 NAD(+) + H2O = 3-(dimethylsulfonio)propanoate + 2 NADH + CO2
Not balanced or not checked.
Compounds:
- 4-dimethylsulfonio-2-hydroxybutanoate (MNXM1092895; biggM:dmshb)
- NAD(+) (MNXM8; chebi:57540), C21H26N7O14P2, charge -1, SMILES NC(=O)C1=CC=C[N+]([C@@H]2O[C@H](COP(=O)([O-])OP(=O)([O-])OC[C@H]3O[C@@H](N4C=NC5=C4N=CN=C5N)[C@H](O)[C@@H]3O)[C@@H](O)[C@H]2O)=C1
- H2O (WATER; mnx:WATER), H2O, charge 0, SMILES [H]O[H]
- 3-(dimethylsulfonio)propanoate (MNXM1092897; biggM:dmsp)
- NADH (MNXM10; chebi:57945), C21H27N7O14P2, charge -2, SMILES NC(=O)C1=CN([C@@H]2O[C@H](COP(=O)([O-])OP(=O)([O-])OC[C@H]3O[C@@H](N4C=NC5=C4N=CN=C5N)[C@H](O)[C@@H]3O)[C@@H](O)[C@H]2O)C=CC1
- CO2 (MNXM13; chebi:16526), CO2, charge 0, SMILES O=C=O

The same reaction in each source database:
- BiGG DMPSS_c (Dimethylsulfoniopropinoate synthase): CO2 CO2 + 2 H+ + 2 Nicotinamide adenine dinucleotide - reduced + 3-(dimethylsulfonio)propanoate = H2O H2O + 2 Nicotinamide adenine dinucleotide + 4-dimethylsulfonio-2-hydroxybutanoate
